SynGO synapse annotation of Prickle2
GO-CAM causal activity model. Organism: Mus musculus.
Rationale: Prickle1 (PK1) and Prickle2 (PK2) are involved in synapse formation and maintenance. Figure 1, S2: Authors used the CRISPR-Cas9 system to knockout Prickle1/Prickle2 after axon development was finished, to avoid secondary and indirect effects on synapse formation, and observed strongly reduced synapse formation. "We then quantified the number of glutamatergic synapses using immunostaining with presynaptic (Bassoon) and postsynaptic (PSD-95) markers and observed an average of 58.5% reduction in the number of synapses in PK1 knockout and an average of 43.5% decrease in PK2 knockout. These results suggest that both PK1 and PK2 are required for synapse formation during development." These findings were confirmed using conditional knockouts in Figure 2. Disruption of Prickle2 interactions with Vangl2 and the intercellular complex Celsr3/Fzd3-Celsr3 appear causal to impaired regulation of synapse assembly (Figure 5, 6) that was observed earlier in Prickle2 knockouts (Figure 1, 2).. Experimental description: All experiments were performed on mice. M&M: "Dissociated hippocampal neurons were prepared from embryonic day 18 (E18) mouse hippocampi" antibodies: anti-PK1 (Proteintech, 22589-1-AP) anti-PK2 (Millipore Sigma, MABN1529) Schematic of the designs of the PK1 and PK2 cKO mice using the CRISPR-Cas9 system is shown in Figure 2.

Annotated activities:
1. activity of Prickle2 [cell-based assay, confocal microscopy, direct assay, immunodetection assay, knockout, over expression analysis, super-resolution microscopy: PMID 34613779]
   part of: regulation of postsynaptic density assembly (occurs in glutamatergic synapse (part of hippocampal formation)) [PMID 34613779]

Gene products: Prickle2